One subsystem of OptFlux repository model iCAC490, a genome-scale metabolic model of Clostridium acetobutylicum ATCC 824: 2 reactions and 1 gene.

reaction | equation | compartment | EC | gene rule | PMID
Nicotinate D-ribonucleotide:diphosphate phosphoribosyltransferase | Diphosphate + Nicotinate D-ribonucleotide <=> 0.63 H+ + 5-Phospho-alpha-D-ribose 1-diphosphate + Nicotinate | cytoplasm | 2.4.2.11 | Unassigned | -
Nicotinate D-ribonucleoside:orthophosphate ribosyltransferase | Orthophosphate + Nicotinate D-ribonucleoside <=> 1.33 H+ + Nicotinate + alpha-D-Ribose 1-phosphate | cytoplasm | 2.4.2.1 | Unassigned | -

Subsystem: nicotinate and nicotinamide metabolism